Regulator: CAPN3
Type: protein
Organism: Homo sapiens
Identifier: P20807
Protein name: Calpain-3

Targets:
1. CAPN3 up-regulates the activity of CDK5/CDK5R1 (complex) by cleavage. PMID 25969760
2. CAPN3 up-regulates the activity of CDK5R1 by cleavage. PMID 25969760
3. CAPN3 up-regulates the activity of GSK3A by cleavage. PMID 25969760
4. CAPN3 up-regulates the activity of GSK3B by cleavage. PMID 25969760
5. CAPN3 down-regulates the activity of MAPT by cleavage. PMID 25969760